Automatic matches of the figure's words to Homo sapiens gene names (unchecked): PDGFB, PDGFC, PDGFD
Automatic matches of the figure's words to Mus musculus gene names (unchecked): Pdgfa, Pdgfd, Pdgfra

Caption: PDGF production and PDGF receptors specificity in and by pulmonary cells. PDGF are produced as four isoforms (A, to D) which are present as 4 homodimers and 1 heterodimer (PDGF-AB). Fibroblasts express the 4 isoforms of PDGF, endothelial cells and neurons express PDGF-A to C and platelet, macrophages and lymphocytes express PDGF-A and B. The PDGF receptor type α (PDGFRα) binds PDGF-A, -B and -C when PDGFRβ binds PDGF-B and -D. Both receptors dimerize upon PDGF binding leading to homo or heterodimers with different binding specificities. PDGF signaling involves multiple pathways and lead to cell proliferation, migration, differentiation and survival.
Paper: The Platelet-Derived Growth Factor Pathway in Pulmonary Arterial Hypertension: Still an Interesting Target?. Julien Solinc, et al. Life (Basel). 2022 May;12(5):658. PMC9143262, F2
Pathway figure: Platelet-Derived Growth Factor Pathway in Pulmonary Arterial Hypertension: Still an Interesting Target?
